MNXR204436: reaction in the MetaNetX namespace

Reaction: PMF [side 1] + (E)-cinnamate [side 1] = PMF [side 2] + (E)-cinnamate [side 2]
Mass and charge balanced. Transport between compartments.
Compounds:
- PMF (MNXM01; mnx:PMF), H, charge 1, SMILES [H+]
- (E)-cinnamate (MNXM1371727; chebi:15669), C9H7O2, charge -1, SMILES O=C([O-])/C=C/C1=CC=CC=C1

The same reaction in each source database:
- VMH CINNMt2rpp: h [periplasm] + trans-Cinnamate [periplasm] => h [cytosol] + trans-Cinnamate [cytosol]
